Candidate Homo sapiens genes, from OCR of the figure and alias matching: LOX, NPR1, CAD

Caption: SAR signaling in maize inflorescence based on DEG analysis. (A) Maize female inflorescence cell showing the predicted location of DEGs between SAR+ and SAR− plants. Fold change values of each gene are in Supplementary Table . (B) Hormone signaling crosstalk in systemic female inflorescence inoculated with C. graminicola. SA-dependent signaling pathway involves changes in redox environment, leading NON-EXPRESSOR OF PR1 (NPR1) to move from cytoplasm to the nucleus. NPR1 can interact with ZmbZIP TF, which induces transcription of PR proteins. Other positive regulators in SA signaling pathway are ZmWRKY, ZmNAC, ZmHSF and ZmHMG responsible for the priming effect induction. Chromatin modifications seem to be happening due to a decrease in gene expression of ZmHMG TF related to disassembly of nucleosome and by decrease in gene expression of histones. Signaling pathways dependent on auxin and ABA are not involved in SAR activation in inflorescences. JA/ET-dependent signaling pathways appear to contribute to systemic defense against C. graminicola.
Paper: Comparative transcriptomic analysis indicates genes associated with local and systemic resistance to Colletotrichum graminicola in maize. Vívian de Jesus Miranda, et al. Sci Rep. 2017;7:2483. PMC5449407, F7
Pathway figure: SAR signaling in maize inflorescence based on DEG analysis
